Candidate Homo sapiens genes, from OCR of the figure and alias matching: CCL2, CCL5, CXCL1, CAV1, FGF2, EGF, FAP, PDGFRA, MMP1, CXCL3, CXCL16, IL32, CD36, FABP5, FABP4, CCL8

Caption: Culmination of signaling pathways in the tumor stroma microenvironment involving cancer-associated fibroblasts (CAFs), adipocytes, and mast cells. CAFs release growth factors like TNF, SDF-1, VEGF, EGF, FGF2, and IGF, resulting in breast cancer progression. Secretion of several MMPs by CAFs such as MMP1, MMP2, MMP3, MMP7, MMP9, MMP13, and MMP14 are responsible for breast cancer advancement. Cytokines and chemokines released from CAFs include IL4, IL6, IL8, CXCL1, CXCL3, CXCL16, and CXCL8, which enhance breast cancer cell motility and aggressiveness. CAAs secrete inflammatory adipokines such as TNFα, leptin, CCL2, CCL5, and IL6, which modulate breast cancer progression. Mast cells contribute to angiogenesis in breast cancer by releasing growth factors such as VEGF, FGF2, and PDGF, along with proteases such as tryptases and chymases
Paper: Molecular Insights on Signaling Cascades in Breast Cancer: A Comprehensive Review. Venketesh K. Panda, et al. Cancers (Basel). 2025 Jan;17(2). PMC11763662, F3
Pathway figure: Culmination of signaling pathways in the tumor stroma microenvironment involving cancer-associated fibroblasts (CAFs), adipocytes, and mast cells
